Oils, Volatile
organism not stated, Comparative Toxicogenomics Database, MeSH D009822

Oils, Volatile results in decreased activity of protein:
- ACHE, BCHE (PMID 18810999)
